# [Protein]-pyrraline
KEGG compound C21013
Also called: Pyrraline-R

## Properties
* Formula: C13H16N3O3R2

## Pathways
* AGE-RAGE signaling pathway in diabetic complications (map04933)
* Alzheimer disease (map05010)
* Pathways of neurodegeneration - multiple diseases (map05022)
* Diabetic cardiomyopathy (map05415)
* Lipid and atherosclerosis (map05417)

## Networks
* Alzheimer disease (nt06460)
* Pathways of neurodegeneration (nt06466)

## Cross-references
* PubChem: 273220342
